Pathway figure: Elevated Erythritol: A Marker of Metabolic Dysregulation or Contributor to the Pathogenesis of Cardiometabolic Disease?
Paper: Elevated Erythritol: A Marker of Metabolic Dysregulation or Contributor to the Pathogenesis of Cardiometabolic Disease?. Tagreed A. Mazi, et al. Nutrients. 2023 Sep;15(18):4011. PMC10534702, F1

Caption: Hypothetical framework explaining the associations between circulating erythritol levels and adverse cardiometabolic outcomes. (a) Elevated circulating erythritol may result from a dysregulated Pentose Phosphate Pathway secondary to impaired glycemia (hyperglycemia, insulin resistance, and diabetes) or due to a high-sugar diet. Impaired glycemia is a risk factor for adverse cardiometabolic outcomes. (b) Elevated circulating erythritol may activate platelets and enhance aggregation. This may directly increase the risk of cardiovascular disease and indirectly increase the risk of other cardiometabolic diseases via increased inflammation and oxidative stress. The arrows designated in grey are hypothetical and require further research.
